Curated chemical-gene interactions, Comparative Toxicogenomics Database
Organism: Homo sapiens

Effects on cell and tissue processes:
- [bufalin affects carbohydrate metabolic process] which results in increased abundance of the compound, in A549 Cells (PMID 36924737)

Compound: Melibiose (MeSH D008553)
